hinokiresinol biosynthesis

Organisms with evidence: Asparagus officinalis, Cryptomeria japonica
Source: PlantCyc 17.0

Steps:
1. 4-coumaryl alcohol + (E)-4-coumaroyl-CoA => 4-coumaryl-4-coumarate + coenzyme A (EC 2.3.1; RXN-16366)
   no enzyme is linked to this step in the database
2. 4-coumaryl-4-coumarate => (7R)-trans-hinokiresinol + CO2 (RXN-16372)
   enzyme: (E)-hinokiresinol synthase [Asparagus officinalis], gene not recorded; evidence: PMID 12122678, 20165801. Note: The enzymatic activity for the formation of an cis-hinokiresinol was detected in a fungal-elicited cell-system of Asparagus officinalis. It could be demonstrated in feeding experiments utilizing unpurified protein that the formation of an cis-hinokiresinol was carried out from 4-coumaryl alcohol, 4-coumaroyl-CoA, and a dimer 4-coumaryl-4-coumarate, which has been proposed an intermediate in the pathway. The conversion was carried out without the involvement of any cofactors and the enzyme designated as hinokiresinol synthase (HRS). Two genes constituting subunits (HRSα and HRSβ) of the hinokiresinol synthase have been cloned and recombinant expressed in E. coli. The gene products were purified to homogeneity and characterized in biochemical assays with regard to the cis/trans-isomerism of the product(s), i.e. an cis-hinokiresinol and an trans-hinokiresinol when incubated with 4-coumaryl-4-coumarate. The formation of pure an cis-hinokiresinol is only carried out by the heterodimeric Z-HRS with the subunit composition HRSα/HRSβ whereas the dimerization of (HRSβ)2 (E-HRS) resulted in the formation of the steroisomer an trans-hinokiresinol. In addition to the control of cis/trans isomerism the subunit composition has also been shown to determine enantioisomerism. The asymmetric C-7 atom can either be in 7S or 7R configuration producing the respective (7S) or (7R) (Z)- and (E)-hinokiresinols. This was demonstrated by combining the subunits HRSα and HRSβ either to the heterodimer (HRSα/HRSβ) or the two possible homdimers (HRSα/HRSα or HRSβ/HRSβ). The assay with the homodimer combination HRSβ/HRSβ yielded (7S)-trans-hinokiresinol as major and (7R)-trans-hinokiresinol as minor product demonstrating the enantiospecific activity of the subunit(s) composition.
   enzyme: (E)-hinokiresinol synthase [Asparagus officinalis], gene not recorded; evidence: PMID 12122678, 20165801. Note: The enzymatic activity for the formation of an cis-hinokiresinol was detected in a fungal-elicited cell-system of Asparagus officinalis. It could be demonstrated in feeding experiments utilizing unpurified protein that the formation of an cis-hinokiresinol was carried out from 4-coumaryl alcohol, 4-coumaroyl-CoA, and a dimer 4-coumaryl-4-coumarate, which has been proposed an intermediate in the pathway. The conversion was carried out without the involvement of any cofactors and the enzyme designated as hinokiresinol synthase (HRS). Two genes constituting subunits (HRSα and HRSβ) of the hinokiresinol synthase have been cloned and recombinant expressed in E. coli. The gene products were purified to homogeneity and characterized in biochemical assays with regard to the cis/trans-isomerism of the product(s), i.e. an cis-hinokiresinol and an trans-hinokiresinol when incubated with 4-coumaryl-4-coumarate. The formation of pure an cis-hinokiresinol is only carried out by the heterodimeric Z-HRS with the subunit composition HRSα/HRSβ whereas the dimerization of (HRSα)2 (E-HRS) resulted in the formation of the steroisomer an trans-hinokiresinol. In addition to the control of cis/trans isomerism the subunit composition has also been shown to determine enantioisomerism. The asymmetric C-7 atom can either be in 7S or 7R configuration producing the respective (7S) or (7R) (Z)- and (E)-hinokiresinols. This was demonstrated by combining the subunits HRSα and HRSβ either to the heterodimer (HRSα/HRSβ) or the two possible homdimers (HRSα/HRSα or HRSβ/HRSβ). The assay with the homodimer combination HRSα/HRSα yielded (7S)-trans-hinokiresinol as major and (7R)-trans-hinokiresinol as minor product demonstrating the enantiospecific activity of the subunit(s) composition.
3. 4-coumaryl-4-coumarate => (7S)-trans-hinokiresinol + CO2 (RXN-16368)
   enzyme: (E)-hinokiresinol synthase [Cryptomeria japonica], gene not recorded; evidence: PMID 15599432. Note: The enzymatic activity for the formation of an trans-hinokiresinol was detected in a cultured cell suspension obtained from stems of Cryptomeria japonica. It could be demonstrated in feeding experiments utilizing partially purified protein that the formation of an trans-hinokiresinol was carried out from 4-coumaryl alcohol, 4-coumaroyl-CoA, and a dimer 4-coumaryl-4-coumarate, which has been proposed an intermediate in the pathway. The conversion was carried out without the involvement of any cofactors and the enzyme designated as (E)-hinokiresinol synthase (E-HRS).
   enzyme: (E)-hinokiresinol synthase [Asparagus officinalis], gene not recorded; evidence: PMID 12122678, 20165801. Note: The enzymatic activity for the formation of an cis-hinokiresinol was detected in a fungal-elicited cell-system of Asparagus officinalis. It could be demonstrated in feeding experiments utilizing unpurified protein that the formation of an cis-hinokiresinol was carried out from 4-coumaryl alcohol, 4-coumaroyl-CoA, and a dimer 4-coumaryl-4-coumarate, which has been proposed an intermediate in the pathway. The conversion was carried out without the involvement of any cofactors and the enzyme designated as hinokiresinol synthase (HRS). Two genes constituting subunits (HRSα and HRSβ) of the hinokiresinol synthase have been cloned and recombinant expressed in E. coli. The gene products were purified to homogeneity and characterized in biochemical assays with regard to the cis/trans-isomerism of the product(s), i.e. an cis-hinokiresinol and an trans-hinokiresinol when incubated with 4-coumaryl-4-coumarate. The formation of pure an cis-hinokiresinol is only carried out by the heterodimeric Z-HRS with the subunit composition HRSα/HRSβ whereas the dimerization of (HRSβ)2 (E-HRS) resulted in the formation of the steroisomer an trans-hinokiresinol. In addition to the control of cis/trans isomerism the subunit composition has also been shown to determine enantioisomerism. The asymmetric C-7 atom can either be in 7S or 7R configuration producing the respective (7S) or (7R) (Z)- and (E)-hinokiresinols. This was demonstrated by combining the subunits HRSα and HRSβ either to the heterodimer (HRSα/HRSβ) or the two possible homdimers (HRSα/HRSα or HRSβ/HRSβ). The assay with the homodimer combination HRSβ/HRSβ yielded (7S)-trans-hinokiresinol as major and (7R)-trans-hinokiresinol as minor product demonstrating the enantiospecific activity of the subunit(s) composition.
   enzyme: (E)-hinokiresinol synthase [Asparagus officinalis], gene not recorded; evidence: PMID 12122678, 20165801. Note: The enzymatic activity for the formation of an cis-hinokiresinol was detected in a fungal-elicited cell-system of Asparagus officinalis. It could be demonstrated in feeding experiments utilizing unpurified protein that the formation of an cis-hinokiresinol was carried out from 4-coumaryl alcohol, 4-coumaroyl-CoA, and a dimer 4-coumaryl-4-coumarate, which has been proposed an intermediate in the pathway. The conversion was carried out without the involvement of any cofactors and the enzyme designated as hinokiresinol synthase (HRS). Two genes constituting subunits (HRSα and HRSβ) of the hinokiresinol synthase have been cloned and recombinant expressed in E. coli. The gene products were purified to homogeneity and characterized in biochemical assays with regard to the cis/trans-isomerism of the product(s), i.e. an cis-hinokiresinol and an trans-hinokiresinol when incubated with 4-coumaryl-4-coumarate. The formation of pure an cis-hinokiresinol is only carried out by the heterodimeric Z-HRS with the subunit composition HRSα/HRSβ whereas the dimerization of (HRSα)2 (E-HRS) resulted in the formation of the steroisomer an trans-hinokiresinol. In addition to the control of cis/trans isomerism the subunit composition has also been shown to determine enantioisomerism. The asymmetric C-7 atom can either be in 7S or 7R configuration producing the respective (7S) or (7R) (Z)- and (E)-hinokiresinols. This was demonstrated by combining the subunits HRSα and HRSβ either to the heterodimer (HRSα/HRSβ) or the two possible homdimers (HRSα/HRSα or HRSβ/HRSβ). The assay with the homodimer combination HRSα/HRSα yielded (7S)-trans-hinokiresinol as major and (7R)-trans-hinokiresinol as minor product demonstrating the enantiospecific activity of the subunit(s) composition.
   follows step 1
4. 4-coumaryl-4-coumarate => (7S)-cis-hinokiresinol + CO2 (RXN-16367)
   enzyme: (Z)-hinokiresinol synthase [Asparagus officinalis], gene not recorded; evidence: PMID 12122678, 18093914, 20165801. Note: The enzymatic activity for the formation of an cis-hinokiresinol was detected in a fungal-elicited cell-system of Asparagus officinalis. It could be demonstrated in feeding experiments utilizing unpurified protein that the formation of an cis-hinokiresinol was carried out from 4-coumaryl alcohol, 4-coumaroyl-CoA, and a dimer 4-coumaryl-4-coumarate, which has been proposed an intermediate in the pathway. The conversion was carried out without the involvement of any cofactors and the enzyme designated as hinokiresinol synthase (HRS). Two genes constituting subunits (HRSα and HRSβ) of the hinokiresinol synthase have been cloned and recombinant expressed in E. coli. The gene products were purified to homogeneity and characterized in biochemical assays with regard to the cis/trans-isomerism of the product(s), i.e. an cis-hinokiresinol and an trans-hinokiresinol when incubated with 4-coumaryl-4-coumarate. The hinokiresinol synthase (Z-HRS) of Asparagus has been determined to be composed of two subunits, i.e. HRSα and HRSβ catalyzing the formation of an cis-hinokiresinol from 4-coumaryl-4-coumarate. This reaction comprises the cleavage of the ester linkage, the new formation of a C-C bond and the decarboxylation, i.e. loss of the C-9 atom. However, the mechanism of this reaction is still under investigation and no EC number has been associated as yet. Both subunits of the HRS (HRSα and HRSβ) contain all typical motifs of PP2 proteins (phloem P proteins) which makes them a member of the PP2 gene superfamily and expands the scope of biochemical functions of this gene family. The formation of pure an cis-hinokiresinol is only carried out by the heterodimeric Z-HRS with the subunit composition HRSα/HRSβ whereas the dimerization of either (HRSα)2 or (HRSβ)2 (E-HRSs) results in the formation of the steroisomer an trans-hinokiresinol. In addition to the control of cis/trans isomerism the subunit composition has also been shown to determine enantioisomerism. The asymmetric C-7 atom can either be in 7S or 7R configuration producing the respective (7S) or (7R) (Z)- and (E)-hinokiresinols. This was demonstrated by combining the subunits HRSα and HRSβ either to the heterodimer (HRSα/HRSβ) or the two possible homdimers (HRSα/HRSα or HRSβ/HRSβ). Whereas the former combination results in the formation of optical pure (7S)-cis-hinokiresinol (as found naturally in Asparagus), the latter combinations yielded (7S)-trans-hinokiresinol as major and (7R)-trans-hinokiresinol as minor product demonstrating the enantiospecific activity of the subunit(s) composition.
   follows step 1

Identifier: PWY-7632
Pathway class: Norlignan Biosynthesis
Linked pathways: (7R)-trans-hinokiresinol -> minor product; (7S)-trans-hinokiresinol -> major product; 4-coumaryl alcohol -> monolignol biosynthesis; (E)-4-coumaroyl-CoA -> monolignol biosynthesis
Expected taxonomic range: Spermatophyta
References: PMID 2833712, 16884819, 21226514, 19003728, 18232669, 14646178, 10726863, 18087806, 10563936, 14561517, 20091263, 17260262, 11379787, 6280885, 17051467, 10364852, 9358645, 16392829, 23287539, 12122678, 18093914, 20165801, 15599432

Summary:
Hinokiresinol is structurally the simplest norlignan and regarded as being produced in one of the first steps in norlignans biosynthesis. Norlignans are natural occurring phenolic compounds with a diphenylpentane core skeleton being formed from a phenylpropane (C6C3) and an phenylethane unit (C6C2) which are linked via a C7-C8' bond and constitute the basic norlignan [C6-C3(C2)-C6] carbon scaffold as seen in an cis-hinokiresinol and an trans-hinokiresinol. Norlignans are found together with lignans (see yatein biosynthesis II, arctigenin and isoarctigenin biosynthesis, hinokinin biosynthesis) as typical compounds in heartwood of coniferous trees [PMID 2833712]. It is worth noting that two enantiomers of hinokiresinol have been identified in plants, the trans or (E)-isomer, i.e. an trans-hinokiresinol in the heartwood of conifers, for instance Cryptomeria japonica [PMID 16884819], Metasequoia glyptostroboides [PMID 21226514], Chamaecyparis obtusa, Chamaecyparis formosensis [PMID 19003728] and Libocedrus yateensis. The accumulation of an trans-hinokiresinol in the transition zone between sap- and heartwood has been used as biomarker to differentiate between the otherwise undistinguishable wood zones [PMID 18232669] and is in general increasingly formed in response to fungal attacks and other stress. In contrast, its geometrical isomer cis or an cis-hinokiresinol occurs in the dicotyledonous legume (Pueraria lobata - Kudzu) and in monocotyledonous plants such as Anemarrhena asphodeloides [PMID 17260262] and Asparagus officinalis. Norlignans, with an cis-hinokiresinol as one of the most common representative of the compound class, are known for their wide spectrum of physiological and pharmacological activities. Besides functioning as phytoalexins in Asparagus and Cryptomeria, an cis-hinokiresinol has been observed to inhibit angiogenic response [PMID 14646178], expresses estrogen-like activities [PMID 10726863], acts as antioxidant and prevents abnormal fatty deposits in arteries [PMID 18087806], shows antifungal [PMID 10563936, 14561517] and anti-inflammatory [PMID 20091263] activities and also inhibited enzymes such as hyaluronidase [PMID 17260262], testosterone 5α-reductase [PMID 11379787], cyclic AMP phosphodiesterase [PMID 6280885], β-hexosaminidase [PMID 17051467] and LTB4 binding receptors [PMID 10364852]. On the other hand an trans-hinokiresinol has been reported to possess estrogen-like activity [PMID 10726863], was effective against protozoa such as Leishmania and Plasmodium [PMID 9358645], and exhibited moderate antimalarial [PMID 16392829] and free radical scavenging activities [PMID 23287539]. The elucidation of the hinokiresinol biosynthesis is still in progress and the reaction mechanism and involved enzymatic activities under further investigation. Feeding experiments confirmed 4-coumaryl alcohol and 4-coumaroyl-CoA as precursors forming 4-coumaryl-4-coumarate as an intermediate towards the formation of an cis-hinokiresinol catalyzed by the enzymatic activity of the (Z)-hinokiresinol synthase (Z-HRS) in Asparagus officinalis without the participation of any cofactor [PMID 12122678]. The HRS from Asparagus was later cloned and shown to consist of two subunits, i.e. HRSα and HRSβ which have been individually and in combination assayed for the formation of hinokiresinol. It could be shown that the formation of pure an cis-hinokiresinol is only carried out by the heterodimeric Z-HRS with the subunit composition HRSα/HRSβ whereas the dimerization of either (HRSα)2 or (HRSβ)2 (E-HRSs) results in the formation of the steroisomer an trans-hinokiresinol [PMID 18093914]. In addition to the control of cis/trans isomerism the subunit composition has also been shown to determine enantioisomerism. This was demonstrated by combining the subunits HRSα and HRSβ either to the heterodimer (HRSα/HRSβ) or the two possible homodimers (HRSα/HRSα or HRSβ/HRSβ). Whereas the former combination results in the formation of optical pure (7S)-cis-hinokiresinol (as found naturally in Asparagus), the latter combinations yielded (7S)-trans-hinokiresinol as major and (7R)-trans-hinokiresinol as minor product demonstrating the enantiospecific activity of the subunit(s) composition [PMID 20165801]. The natural formation of an trans-hinokiresinol was detected in a cultured cell suspension obtained from stems of Cryptomeria japonica and the respective enzyme coined (E)-hinokiresinol synthase (E-HRS) [PMID 15599432].
